Pathway figure: Anti-Biofilm Agents to Overcome Pseudomonas aeruginosa Antibiotic Resistance
Paper: Anti-Biofilm Agents to Overcome Pseudomonas aeruginosa Antibiotic Resistance. Marie Hanot, et al. Pharmaceuticals (Basel). 2025 Jan;18(1). PMC11768670, F1
Automatic matches of the figure's words to Homo sapiens gene names (unchecked): PSEN1, TAS2R62P, ETV3, CELA2A, IRF6, LIAS

Caption: The biofilm life cycle (A) and related signaling pathways (B)
